Organism: Danio rerio

Receptors in cell-cell communication lists:
ACVR1_BMPR2_1: listed by CellChatDB; BMP signalling; secreted signaling; KEGG: mmu04350; PMID 26893264
ACVR1_BMPR2_2: listed by CellChatDB; BMP signalling; secreted signaling; KEGG: mmu04350; PMID 26893264
acvr1ba+acvr2aa: listed by CellChatDB; BMP signalling; secreted signaling; KEGG: mmu04350; PMID 26893264
acvr1ba+acvr2ab: listed by CellChatDB; BMP signalling; secreted signaling; KEGG: mmu04350; PMID 26893264
acvr1ba+acvr2ba: listed by CellChatDB; BMP signalling; secreted signaling; KEGG: mmu04350; PMID 26893264
acvr1ba+acvr2bb: listed by CellChatDB; BMP signalling; secreted signaling; KEGG: mmu04350; PMID 26893264
acvr1bb+acvr2aa: listed by CellChatDB; BMP signalling; secreted signaling; KEGG: mmu04350; PMID 26893264
acvr1bb+acvr2ab: listed by CellChatDB; BMP signalling; secreted signaling; KEGG: mmu04350; PMID 26893264
acvr1bb+acvr2ba: listed by CellChatDB; BMP signalling; secreted signaling; KEGG: mmu04350; PMID 26893264
acvr1bb+acvr2bb: listed by CellChatDB; BMP signalling; secreted signaling; KEGG: mmu04350; PMID 26893264
acvr1l: listed by ConnectomeDB2025; PMID 32897189, 33827919
bmpr1aa+acvr2aa: listed by CellChatDB; BMP signalling; secreted signaling; KEGG: mmu04350; PMID 26893264
bmpr1aa+acvr2ab: listed by CellChatDB; BMP signalling; secreted signaling; KEGG: mmu04350; PMID 26893264
bmpr1aa+acvr2ba: listed by CellChatDB; BMP signalling; secreted signaling; KEGG: mmu04350; PMID 26893264
bmpr1aa+acvr2bb: listed by CellChatDB; BMP signalling; secreted signaling; KEGG: mmu04350; PMID 26893264
bmpr1aa+bmpr2b: listed by CellChatDB; BMP signalling; secreted signaling; KEGG: mmu04350; PMID 26893264
bmpr1ab+acvr2aa: listed by CellChatDB; BMP signalling; secreted signaling; KEGG: mmu04350; PMID 26893264
bmpr1ab+acvr2ab: listed by CellChatDB; BMP signalling; secreted signaling; KEGG: mmu04350; PMID 26893264
bmpr1ab+acvr2ba: listed by CellChatDB; BMP signalling; secreted signaling; KEGG: mmu04350; PMID 26893264
bmpr1ab+acvr2bb: listed by CellChatDB; BMP signalling; secreted signaling; KEGG: mmu04350; PMID 26893264
bmpr1ab+bmpr2b: listed by CellChatDB; BMP signalling; secreted signaling; KEGG: mmu04350; PMID 26893264
bmpr1ba+acvr2ba: listed by CellChatDB; BMP signalling; secreted signaling; KEGG: mmu04350; PMID 26893264
bmpr1ba+acvr2bb: listed by CellChatDB; BMP signalling; secreted signaling; KEGG: mmu04350; PMID 26893264
bmpr1ba+bmpr2b: listed by CellChatDB; BMP signalling; secreted signaling; KEGG: mmu04350; PMID 26893264
bmpr1bb+acvr2ba: listed by CellChatDB; BMP signalling; secreted signaling; KEGG: mmu04350; PMID 26893264
bmpr1bb+acvr2bb: listed by CellChatDB; BMP signalling; secreted signaling; KEGG: mmu04350; PMID 26893264
bmpr1bb+bmpr2b: listed by CellChatDB; BMP signalling; secreted signaling; KEGG: mmu04350; PMID 26893264

Ligand: bmp7a